# N-acyl-D-glucosamine 6-phosphate 2-epimerase
KEGG reaction R02770

[Equation]
N-Acyl-D-mannosamine 6-phosphate <=> N-Acyl-D-glucosamine 6-phosphate

[Compounds]
* N-Acyl-D-mannosamine 6-phosphate (C00686, C7H13NO9PR)
* N-Acyl-D-glucosamine 6-phosphate (C04136, C7H13NO9PR)

[Substrate-product pairs]
* N-Acyl-D-mannosamine 6-phosphate / N-Acyl-D-glucosamine 6-phosphate (RC00290)

[Enzymes]
* N-acylglucosamine-6-phosphate 2-epimerase (EC 5.1.3.9)

[Comment]
* general reaction (see R02087)

[Cross-references]
* RHEA: 23935
